TRIM55: pathway-derived functional interactions
Reactome functional interaction network. Organism: Homo sapiens.

- TRIM55 is acted on by [expression control] ESR1.